Ortholog: bradykinin receptor B2
KEGG ortholog K03916
Symbol: BDKRB2

Pathways
- Calcium signaling pathway (map04020)
- cGMP-PKG signaling pathway (map04022)
- Sphingolipid signaling pathway (map04071)
- Neuroactive ligand-receptor interaction (map04080)
- Complement and coagulation cascades (map04610)
- Inflammatory mediator regulation of TRP channels (map04750)
- Regulation of actin cytoskeleton (map04810)
- Endocrine and other factor-regulated calcium reabsorption (map04961)
- Chagas disease (map05142)
- Pathways in cancer (map05200)

Functional classification
- KEGG Orthology (KO) > Brite Hierarchies > Protein families: signaling and cellular processes > G protein-coupled receptors
- G protein-coupled receptors > Rhodopsin family > Peptide > Bradykinin

Genes in model organisms
- Homo sapiens (human): BDKRB2
- Mus musculus (house mouse): Bdkrb2
- Rattus norvegicus (rat): Bdkrb2
- Danio rerio (zebrafish): si:dkey-63b1.1, bdkrb2, bdkrb1

Cross-references
- GO: 0004947

References
- Hess JF et al. Cloning and pharmacological characterization of a human bradykinin (BK-2) receptor. Biochem Biophys Res Commun 184:260-8 (1992) PMID:1314587
